Curated chemical-gene interactions, Comparative Toxicogenomics Database
Organism: Homo sapiens

The compound results in decreased expression of mRNA:
- BMP6 (PMID 14761676)

The compound results in increased activity of protein:
- NR1I3 (PMID 26231822)

The compound results in decreased activity of protein:
- SULT1E1 (PMID 17239972)

Interactions in context:
- the compound inhibits the reaction [Triiodothyronine results in decreased expression of BMP6 mRNA] (PMID 14761676)
- the compound inhibits the reaction [Triiodothyronine results in increased expression of CCL5 mRNA] (PMID 14761676)
- the compound inhibits the reaction [Triiodothyronine results in increased expression of IL32 mRNA] (PMID 14761676)
- the compound inhibits the reaction [Triiodothyronine results in increased expression of PSCA mRNA] (PMID 14761676)
- the compound inhibits the reaction [Triiodothyronine results in increased expression of PSG7 mRNA] (PMID 14761676)
- the compound inhibits the reaction [Triiodothyronine results in increased expression of THRB mRNA] (PMID 18795168)
- the compound inhibits the reaction [Triiodothyronine results in increased expression of TNFRSF9 mRNA] (PMID 14761676)
- the compound inhibits the reaction [Triiodothyronine results in increased expression of TRAF1 mRNA] (PMID 14761676)

Compound: 4-OH-2',3,3',4',5'-pentachlorobiphenyl (MeSH C501474)
